Pathway figure: Type II Transmembrane Serine Proteases as Modulators in Adipose Tissue Phenotype and Function
Paper: Type II Transmembrane Serine Proteases as Modulators in Adipose Tissue Phenotype and Function. Qingyu Wu, et al. Biomedicines. 2023 Jul;11(7):1794. PMC10376093, F2
Candidate Homo sapiens genes, from OCR of the figure and alias matching: HGF, IL6, SOS1, MET, AKT1, AKT2, AKT3, PPARGC1A

Caption: A model of the hepsin/HGF/c-Met pathway in adipocytes. Hepsin activates HGF (hepatocyte growth factor), which in turn activates c-Met signaling and the downstream effectors including AKT (also known as protein kinase B). Subsequently, AKT inhibits PGC-1α, a transcriptional co-activator in adipocyte browning and mitochondrial gene expression.
